Putative L-aspartate dehydrogenase (gene ASPDH, UniProt A6ND91, HMDBP08860, locus 19q13.33); also called Aspartate dehydrogenase domain-containing protein

Organism: Homo sapiens
General function: Involved in oxidoreductase activity
Specific function: Specifically catalyzes the NAD or NADP-dependent dehydrogenation of L-aspartate to iminoaspartate (By similarity).
Domains: DUF108 (PF01958), NAD_binding_3 (PF03447)

Pathways:
NAD(+) biosynthesis

Associated metabolites:
NAD; NADP; Iminoaspartic acid; L-Aspartic acid; Water; Oxalacetic acid; Ammonia

Gene Ontology:
Biological process: NADP catabolic process; NAD biosynthetic process
Function: aspartate dehydrogenase activity; oxidoreductase activity, acting on the ch-nh2 group of donors; nadp or nadph binding; oxidoreductase activity; binding; nucleotide binding; catalytic activity
Molecular function: aspartate dehydrogenase activity; NADP binding
Process: nadp catabolic process; nadp metabolic process; nicotinamide nucleotide metabolic process; pyridine nucleotide metabolic process; metabolic process; cofactor metabolic process; cellular metabolic process; oxidoreduction coenzyme metabolic process; nad biosynthetic process; nicotinamide nucleotide biosynthetic process; pyridine nucleotide biosynthetic process; coenzyme biosynthetic process; oxidation reduction; coenzyme metabolic process

References:
PMID 15489334, PMID 15057824